2,6-Dihydroxycyclohexane-1-carbonyl-CoA
KEGG compound C09824
Also called: 2,6-Dihydroxycyclohexane-1-carboxyl-CoA

[Properties]
- Formula: C28H46N7O19P3S
- Exact mass: 909.1782
- Mol weight: 909.6866

[Reactions]
- 2,6-Dihydroxycyclohexane-1-carbonyl-CoA + Acceptor <=> 2-Hydroxy-6-oxocyclohexane-1-carbonyl-CoA + Reduced acceptor (R05583, EC 1.1.-.-)
- 6-Hydroxycyclohex-1-ene-1-carbonyl-CoA + H2O <=> 2,6-Dihydroxycyclohexane-1-carbonyl-CoA (R05602, EC 4.2.1.-)

[Classification]
- Lipids > FA  Fatty acyls > FA07 Fatty esters > FA0705 Fatty acyl CoAs

[Cross-references]
- PubChem: 12012
- ChEBI: 28576
- LIPIDMAPS: LMFA07050173
- NIKKAJI: J2.771.193F
